Complex: Tubulin alpha-beta heterodimeric complex, TUB1 variant
Organism: Saccharomyces cerevisiae S288C
Complex Portal accession: CPX-1424
Assembly: Heterodimer

Building block of the non-covalent cylindrical polymers that make up the hollow water-filled microtubule structures required for the migration and proper orientation of the nucleus, spindle pole body separation, spindle function, and nuclear division.

Properties: Composed of a compact globular body and unstructured, negatively charged tubulin C-terminal tails. The C-terminal tails are regions of heavy post-translational modification (inclduing phosphorylation, acetylation, palmitoylation, sumoylation, polyamination, S-nitrosylation, glutamylation, glycylation) and serve as interaction sites for molecular motors and other associated proteins and thus can tune the activity of these effectors. Alpha-beta heterodimers associate head-to-tail to form protofilaments running lengthwise along the microtubule wall with the beta-tubulin subunit facing the microtubule plus end conferring a structural polarity.

Gene Ontology: structural constituent of cytoskeleton (GO:0005200); tubulin complex (GO:0045298); microtubule cytoskeleton organization (GO:0000226)

Components:
- GTP(4-) (CHEBI:37565), 2 copies
- TUB2 (Tubulin beta chain, UniProt P02557), 1 copy
- TUB1 (Tubulin alpha-1 chain, UniProt P09733), 1 copy

PDB structures: 5w3j, 5w3h, 5w3f
EMDB maps: EMD-8755, EMD-8756, EMD-8757
Evidence: physical interaction evidence used in manual assertion (ECO:0000353); intact:EBI-16632257
References: PMID 25957412, PMID 28652389